MCU-Dependent mROS Generation Regulates Cell Metabolism and Cell Death Modulated by the AMPK/PGC-1A/SIRT3 Signaling Pathway
MCU-Dependent mROS Generation Regulates Cell Metabolism and Cell Death Modulated by the AMPK/PGC-1α/SIRT3 Signaling Pathway. Yuxin Wang, et al. Front Med (Lausanne). 2021;8:674986. PMC8299052, F4

The AMPK/PGC-1α/SIRT3 signaling pathway inhibits the expression of MCU. The capability of mCa2+ uptake is decreased, which inhibits mROS generation. Cell metabolism, apoptosis, and necrosis are significantly affected by mCa2+-dependent mROS production. Also, the crosstalk between AMPK/PGC-1α and SIRT3 forms a positive feedback loop. The phosphorylation of AMPK is found to be different under a transient and persistent elevation of calcium.

Text mining of the figure suggests these Homo sapiens genes: SIRT3, MCU, MROS
